Pus1 (MGI:MGI:1929237)
Organism: Mus musculus
Type: Gene Ontology causal activity model

Annotated activities:
- Pus1 has chromatin binding; occurs in nucleus [PMID 15327771]
- Pus1 acts causally upstream of or within positive regulation of transcription by RNA polymerase II [PMID 15327771]
- Pus1 acts causally upstream of or within tRNA pseudouridine synthesis [PMID 11085940]
- Pus1 has protein binding; input Rarg [PMID 15327771]
- Pus1 has pseudouridine synthase activity [PMID 11027153]
- Pus1 has transcription coactivator activity [PMID 15327771]
Other statements:
- Pus1 (located in nucleolus) [PMID 15327771]
- Pus1 (located in nucleus) [PMID 15327771]
- Pus1 (part of transcription regulator complex) [PMID 15327771]